Target: ARHGAP28
Organism: Homo sapiens
Identifier: Q9P2N2
Protein name: Rho GTPase-activating protein 28

Regulation collected from pathway and interaction resources:
- ATM (Serine-protein kinase ATM) acts on ARHGAP28 [SPIKE; PMID 17525332]

Intercellular roles and location: intracellular